Oxygen (part 3 of 15)
Homo sapiens, Comparative Toxicogenomics Database, MeSH D010100

- Betulinic Acid inhibits the reaction [Oxygen deficiency results in increased expression of CA9 protein] (PMID 26540049)
- Bezafibrate inhibits the reaction [Oxygen deficiency results in increased expression of CA9 mRNA] (PMID 34520103)
- Butyric Acid inhibits the reaction [Oxygen deficiency results in increased expression of CA9 protein] (PMID 26305601)
- CA9 mutant form inhibits the reaction [[Oxygen deficiency results in increased expression of CA9 mRNA] which results in increased expression of LIN28A mRNA] (PMID 26305601, 26305601)
- CA9 mutant form inhibits the reaction [[Oxygen deficiency results in increased expression of CA9 mRNA] which results in increased expression of TWIST1 mRNA] (PMID 26305601, 26305601)
- CA9 mutant form inhibits the reaction [[Oxygen deficiency results in increased expression of CA9 mRNA] which results in increased expression of WNT2 mRNA] (PMID 26305601, 26305601)
- CAY10591 inhibits the reaction [Oxygen deficiency results in increased expression of CA9 protein] (PMID 34520103)
- Clofibrate inhibits the reaction [Oxygen deficiency results in increased expression of CA9 mRNA] (PMID 34520103)
- cobaltiprotoporphyrin inhibits the reaction [Oxygen deficiency results in increased expression of CA9 mRNA] (PMID 34520103)
- cobaltiprotoporphyrin inhibits the reaction [Oxygen deficiency results in increased expression of CA9 protein] (PMID 34520103)
- deguelin inhibits the reaction [Oxygen deficiency results in increased expression of CA9 mRNA] (PMID 22745725)
- Fenofibrate inhibits the reaction [Oxygen deficiency results in increased expression of CA9 mRNA] (PMID 34520103)
- Fenofibrate inhibits the reaction [Oxygen deficiency results in increased expression of CA9 protein] (PMID 34520103)
- Gemfibrozil inhibits the reaction [Oxygen deficiency results in increased expression of CA9 mRNA] (PMID 34520103)
- genipin inhibits the reaction [Oxygen deficiency results in increased expression of CA9 mRNA] (PMID 29630948)
- GSK1210151A inhibits the reaction [Oxygen deficiency results in increased expression of CA9 mRNA] (PMID 27292261)
- HIF1A mRNA promotes the reaction [Oxygen deficiency results in increased expression of CA9 mRNA] (PMID 25351418)
- HIF1A protein promotes the reaction [Oxygen deficiency results in increased expression of CA9 mRNA] (PMID 20042640)
- (+)-JQ1 compound inhibits the reaction [Oxygen deficiency results in increased expression of CA9 mRNA] (PMID 27292261)
- (+)-JQ1 compound inhibits the reaction [Oxygen deficiency results in increased expression of CA9 protein] (PMID 26305601, 27292261)
- molibresib inhibits the reaction [Oxygen deficiency results in increased expression of CA9 mRNA] (PMID 27292261)
- [Oxygen deficiency co-treated with Lipopolysaccharides] results in increased expression of CA9 mRNA (PMID 40024754)
- [Oxygen deficiency results in increased expression of CA9 mRNA] which results in increased expression of IGF1 mRNA (PMID 26305601)
- [Oxygen deficiency results in increased expression of CA9 mRNA] which results in increased expression of LIN28A mRNA (PMID 26305601)
- [Oxygen deficiency results in increased expression of CA9 mRNA] which results in increased expression of SOX2 mRNA (PMID 26305601)
- [Oxygen deficiency results in increased expression of CA9 mRNA] which results in increased expression of TWIST1 mRNA (PMID 26305601)
- [Oxygen deficiency results in increased expression of CA9 mRNA] which results in increased expression of WNT2 mRNA (PMID 26305601)
- PTEN protein promotes the reaction [2-(2-amino-3-methoxyphenyl)-4H-1-benzopyran-4-one inhibits the reaction [Oxygen deficiency results in increased expression of CA9 protein]] (PMID 19808899)
- PTEN protein promotes the reaction [2-(4-morpholinyl)-8-phenyl-4H-1-benzopyran-4-one inhibits the reaction [Oxygen deficiency results in increased expression of CA9 protein]] (PMID 19808899)
- Tetrachlorodibenzodioxin inhibits the reaction [Oxygen deficiency results in increased expression of CA9 mRNA] (PMID 19154183)
- Tetrachlorodibenzodioxin inhibits the reaction [Oxygen deficiency results in increased expression of CA9 protein] (PMID 19154183)
- Vorinostat inhibits the reaction [Oxygen deficiency results in increased expression of CA9 protein] (PMID 26305601)
- Oxygen deficiency inhibits the reaction [darinaparsin results in increased expression of CALD1 mRNA] (PMID 22535156)
- 3,5-bis(2-fluorobenzylidene)piperidin-4-one inhibits the reaction [Oxygen deficiency results in increased expression of CASP1 mRNA] (PMID 23452621)
- bellidifolin inhibits the reaction [[Oxygen deficiency co-treated with Glucose deficiency] results in increased expression of CASP1 protein] (PMID 37127800)
- Curcumin inhibits the reaction [Oxygen deficiency results in increased expression of CASP1 mRNA] (PMID 23452621)
- Genistein inhibits the reaction [Oxygen deficiency results in increased expression of CASP1 mRNA] (PMID 23452621)
- [Oxygen deficiency co-treated with Glucose deficiency] results in increased expression of CASP1 protein (PMID 37127800)
- Plant Extracts inhibits the reaction [Oxygen deficiency results in increased expression of CASP1 mRNA] (PMID 23452621)
- Resveratrol inhibits the reaction [Oxygen deficiency results in increased expression of CASP1 mRNA] (PMID 23452621)
- 2-(2-amino-3-methoxyphenyl)-4H-1-benzopyran-4-one inhibits the reaction [euscaphic acid inhibits the reaction [Oxygen deficiency results in increased cleavage of CASP3 protein]] (PMID 32298737)
- 2-(2-amino-3-methoxyphenyl)-4H-1-benzopyran-4-one inhibits the reaction [Oxygen deficiency results in increased cleavage of CASP3 protein] (PMID 32298737)
- 2-(2-amino-3-methoxyphenyl)-4H-1-benzopyran-4-one promotes the reaction [tormentic acid inhibits the reaction [Oxygen deficiency results in increased cleavage of CASP3 protein]] (PMID 32298737)
- 2-(4-morpholinyl)-8-phenyl-4H-1-benzopyran-4-one inhibits the reaction [euscaphic acid inhibits the reaction [Oxygen deficiency results in increased cleavage of CASP3 protein]] (PMID 32298737)
- 2-(4-morpholinyl)-8-phenyl-4H-1-benzopyran-4-one inhibits the reaction [Oxygen deficiency results in increased cleavage of CASP3 protein] (PMID 32298737)
- 2-(4-morpholinyl)-8-phenyl-4H-1-benzopyran-4-one inhibits the reaction [tormentic acid inhibits the reaction [Oxygen deficiency results in increased cleavage of CASP3 protein]] (PMID 32298737)
- 2-(4-morpholinyl)-8-phenyl-4H-1-benzopyran-4-one inhibits the reaction [voacangine inhibits the reaction [Oxygen deficiency results in increased activity of CASP3 protein]] (PMID 38666302)
- 2-(4-morpholinyl)-8-phenyl-4H-1-benzopyran-4-one promotes the reaction [Oxygen deficiency results in increased activity of CASP3 protein] (PMID 38666302)
- cyanidin-3-O-beta-glucopyranoside inhibits the reaction [Oxygen deficiency results in increased activity of CASP3 protein] (PMID 24518827)
- euscaphic acid inhibits the reaction [Oxygen deficiency results in increased cleavage of CASP3 protein] (PMID 32298737)
- iroxanadine inhibits the reaction [Oxygen deficiency results in increased activity of CASP3 protein] (PMID 15583868)
- N-ethoxymethyl-3-amino-1,2,4-benzotriazine-1,4-dioxide promotes the reaction [Oxygen deficiency results in increased cleavage of CASP3 protein] (PMID 20530905)
- Oxygen deficiency affects the reaction [Acetylcysteine results in increased activity of CASP3 protein] (PMID 17468103)
- [Oxygen deficiency co-treated with Oxygen] results in increased cleavage of CASP3 protein (PMID 24557422)
- Oxygen deficiency inhibits the reaction [Etoposide results in increased expression of CASP3 protein] (PMID 23144690)
- Oxygen deficiency promotes the reaction [Cisplatin promotes the reaction [eprenetapopt results in increased cleavage of CASP3 protein]] (PMID 29690507)
- Oxygen deficiency promotes the reaction [eprenetapopt results in increased cleavage of CASP3 protein] (PMID 29690507)
- Oxygen deficiency promotes the reaction [HBEGF protein mutant form results in increased activity of CASP3 protein] (PMID 19193634)
- Oxygen deficiency promotes the reaction [HIF1A mutant form results in increased activity of CASP3 protein] (PMID 24860939)
- Oxygen deficiency results in decreased expression of and results in decreased cleavage of CASP3 protein (PMID 38909692)
- pyrazolanthrone inhibits the reaction [Oxygen deficiency promotes the reaction [HBEGF protein mutant form results in increased activity of CASP3 protein]] (PMID 19193634)
- Quercetin inhibits the reaction [iroxanadine inhibits the reaction [Oxygen deficiency results in increased activity of CASP3 protein]] (PMID 15583868)
- Resveratrol inhibits the reaction [[Oxygen deficiency co-treated with Oxygen] results in increased cleavage of CASP3 protein] (PMID 24557422)
- salvin inhibits the reaction [[Oxygen deficiency co-treated with Oxygen] results in increased cleavage of CASP3 protein] (PMID 24557422)
- SIRT1 mutant form promotes the reaction [[Oxygen deficiency co-treated with Oxygen] results in increased cleavage of CASP3 protein] (PMID 24557422)
- tormentic acid inhibits the reaction [Oxygen deficiency results in increased cleavage of CASP3 protein] (PMID 32298737)
- voacangine inhibits the reaction [Oxygen deficiency results in increased activity of CASP3 protein] (PMID 38666302)
- Oxygen deficiency inhibits the reaction [darinaparsin results in increased expression of CASP4 mRNA] (PMID 22535156)
- 3,5-bis(2-fluorobenzylidene)piperidin-4-one inhibits the reaction [Oxygen deficiency results in increased expression of CASP8 mRNA] (PMID 23452621)
- Curcumin inhibits the reaction [Oxygen deficiency results in increased expression of CASP8 mRNA] (PMID 23452621)
- Genistein inhibits the reaction [Oxygen deficiency results in increased expression of CASP8 mRNA] (PMID 23452621)
- Plant Extracts inhibits the reaction [Oxygen deficiency results in increased expression of CASP8 mRNA] (PMID 23452621)
- Resveratrol inhibits the reaction [Oxygen deficiency results in increased expression of CASP8 mRNA] (PMID 23452621)
- 2-(2-amino-3-methoxyphenyl)-4H-1-benzopyran-4-one inhibits the reaction [euscaphic acid inhibits the reaction [Oxygen deficiency results in increased cleavage of CASP9 protein]] (PMID 32298737)
- 2-(2-amino-3-methoxyphenyl)-4H-1-benzopyran-4-one inhibits the reaction [Oxygen deficiency results in increased cleavage of CASP9 protein] (PMID 32298737)
- 2-(2-amino-3-methoxyphenyl)-4H-1-benzopyran-4-one promotes the reaction [tormentic acid inhibits the reaction [Oxygen deficiency results in increased cleavage of CASP9 protein]] (PMID 32298737)
- 2-(4-morpholinyl)-8-phenyl-4H-1-benzopyran-4-one inhibits the reaction [euscaphic acid inhibits the reaction [Oxygen deficiency results in increased cleavage of CASP9 protein]] (PMID 32298737)
- 2-(4-morpholinyl)-8-phenyl-4H-1-benzopyran-4-one inhibits the reaction [tormentic acid inhibits the reaction [Oxygen deficiency results in increased cleavage of CASP9 protein]] (PMID 32298737)
- 2-(4-morpholinyl)-8-phenyl-4H-1-benzopyran-4-one promotes the reaction [Oxygen deficiency results in increased cleavage of CASP9 protein] (PMID 32298737)
- euscaphic acid inhibits the reaction [Oxygen deficiency results in increased cleavage of CASP9 protein] (PMID 32298737)
- iroxanadine inhibits the reaction [Oxygen deficiency results in increased activity of CASP9 protein] (PMID 15583868)
- Oxygen deficiency promotes the reaction [HIF1A mutant form results in increased activity of CASP9 protein] (PMID 24860939)
- Quercetin inhibits the reaction [iroxanadine inhibits the reaction [Oxygen deficiency results in increased activity of CASP9 protein]] (PMID 15583868)
- tormentic acid inhibits the reaction [Oxygen deficiency results in increased cleavage of CASP9 protein] (PMID 32298737)
- CAT protein promotes the reaction [SOD2 protein results in decreased susceptibility to Oxygen] (PMID 11306437)
- cyclopamine inhibits the reaction [SHH protein inhibits the reaction [[Oxygen deficiency co-treated with Glucose deficiency] results in decreased activity of CAT protein]] (PMID 27481074)
- SHH protein inhibits the reaction [[Oxygen deficiency co-treated with Glucose deficiency] results in decreased activity of CAT protein] (PMID 27481074)
- N-(3-(aminomethyl)benzyl)acetamidine inhibits the reaction [Oxygen deficiency results in increased expression of CAV1 protein] (PMID 18717816)
- [Oxygen deficiency co-treated with 1-hydroxy-2-oxo-3,3-bis(2-aminoethyl)-1-triazene] results in increased expression of CAV1 protein (PMID 18717816)
- 3,5-dihydroxy-4'-methoxystilbene inhibits the reaction [Oxygen deficiency results in increased expression of CBR1 protein] (PMID 24975222)
- HIF1A mutant form inhibits the reaction [Oxygen deficiency results in increased expression of CBR1 protein] (PMID 24975222)
- Resveratrol inhibits the reaction [Oxygen deficiency results in increased expression of CBR1 mRNA] (PMID 24975222)
- Resveratrol inhibits the reaction [Oxygen deficiency results in increased expression of CBR1 protein] (PMID 24975222)
- CCKBR protein promotes the reaction [Oxygen deficiency results in increased expression of GAST mRNA] (PMID 22593272)
- Curcumin inhibits the reaction [Oxygen deficiency results in increased expression of CCL2 mRNA] (PMID 23452621)
- Genistein inhibits the reaction [Oxygen deficiency results in increased expression of CCL2 mRNA] (PMID 23452621)
- Oxygen deficiency inhibits the reaction [IL1B protein results in increased expression of CCL2 mRNA] (PMID 14652683)
- Oxygen deficiency inhibits the reaction [IL1B protein results in increased secretion of CCL2 protein] (PMID 14652683)
- Oxygen deficiency inhibits the reaction [darinaparsin results in decreased expression of CCL20 mRNA] (PMID 22535156)
- [Oxygen deficiency co-treated with Catechin] results in increased expression of CCL5 mRNA (PMID 35883890)
- [Oxygen co-treated with Ozone co-treated with Cannabidiol] results in decreased expression of CCNA2 mRNA (PMID 32992648)
- [Oxygen co-treated with Ozone] results in decreased expression of CCNA2 mRNA (PMID 32992648)
- [Arsenic Trioxide co-treated with Oxygen deficiency] results in decreased expression of CCNB1 mRNA (PMID 19825857)
- [Arsenic Trioxide co-treated with Oxygen deficiency] results in decreased expression of CCNB1 protein (PMID 19825857)
- Cannabidiol promotes the reaction [[Oxygen co-treated with Ozone] results in decreased expression of CCNB1 mRNA] (PMID 32992648)
- [FV-429 compound co-treated with Oxygen deficiency co-treated with Paclitaxel] affects the expression of CCNB1 protein (PMID 34648812)
- HIF1A protein affects the reaction [Paclitaxel inhibits the reaction [Oxygen deficiency results in decreased expression of CCNB1 protein]] (PMID 34648812)
- [Oxygen co-treated with Ozone] results in decreased expression of CCNB1 mRNA (PMID 32992648)
- Paclitaxel inhibits the reaction [Oxygen deficiency results in decreased expression of CCNB1 protein] (PMID 34648812)
- [Betulinic Acid co-treated with Oxygen deficiency] results in decreased expression of CCND1 protein (PMID 33181113)
- Cannabidiol promotes the reaction [[Oxygen co-treated with Ozone] results in decreased expression of CCND1 mRNA] (PMID 32992648)
- [Oxygen co-treated with Ozone] results in decreased expression of CCND1 mRNA (PMID 32992648)
- [Oxygen co-treated with Ozone co-treated with Cannabidiol] results in decreased expression of CCNE1 mRNA (PMID 32992648)
- [Oxygen co-treated with Ozone] results in decreased expression of CCNE1 mRNA (PMID 32992648)
- Oxygen deficiency inhibits the reaction [darinaparsin results in increased expression of CD274 mRNA] (PMID 22535156)
- 2-(4-morpholinyl)-8-phenyl-4H-1-benzopyran-4-one inhibits the reaction [Oxygen deficiency results in increased expression of CD36 mRNA] (PMID 19640849)
- 3-(5'-hydroxymethyl-2'-furyl)-1-benzylindazole inhibits the reaction [HIF1A protein promotes the reaction [Oxygen deficiency results in increased expression of CD36 mRNA]] (PMID 19640849)
- 3-(5'-hydroxymethyl-2'-furyl)-1-benzylindazole inhibits the reaction [HIF1A protein promotes the reaction [Oxygen deficiency results in increased expression of CD36 protein]] (PMID 19640849)
- acetovanillone inhibits the reaction [[Oxygen deficiency results in increased abundance of Reactive Oxygen Species] which results in increased expression of CD36 mRNA] (PMID 19640849)
- HIF1A protein promotes the reaction [Oxygen deficiency results in increased expression of CD36 mRNA] (PMID 19640849)
- HIF1A protein promotes the reaction [Oxygen deficiency results in increased expression of CD36 protein] (PMID 19640849)
- myxothiazol inhibits the reaction [[Oxygen deficiency results in increased abundance of Reactive Oxygen Species] which results in increased expression of CD36 mRNA] (PMID 19640849)
- Oxygen deficiency promotes the reaction [[HIF1A protein binds to CD36 promoter] which results in increased expression of CD36 mRNA] (PMID 19640849, 19640849)
- [Oxygen deficiency results in increased abundance of Reactive Oxygen Species] which results in increased expression of CD36 mRNA (PMID 19640849)
- Oxygen deficiency results in increased expression of and results in increased localization of CD36 protein (PMID 19640849)
- PIK3R1 protein promotes the reaction [Oxygen deficiency results in increased expression of CD36 mRNA] (PMID 19640849)
- PIK3R1 protein promotes the reaction [Oxygen deficiency results in increased expression of CD36 protein] (PMID 19640849)
- Rotenone inhibits the reaction [[Oxygen deficiency results in increased abundance of Reactive Oxygen Species] which results in increased expression of CD36 mRNA] (PMID 19640849)
- Sirolimus inhibits the reaction [Oxygen deficiency results in increased expression of CD36 mRNA] (PMID 19640849)
- U 74389F inhibits the reaction [[Oxygen deficiency results in increased abundance of Reactive Oxygen Species] which results in increased expression of CD36 mRNA] (PMID 19640849)
- Wortmannin inhibits the reaction [Oxygen deficiency results in increased expression of CD36 mRNA] (PMID 19640849)
- [CD40LG protein binds to and co-treated with CD40LG protein binds to and co-treated with CD40LG protein binds to and co-treated with diphenyleneiodonium] inhibits the reaction [Oxygen deficiency results in increased abundance of Reactive Oxygen Species] (PMID 22295117)
- [CD40LG protein binds to CD40LG protein binds to CD40LG protein] promotes the reaction [[Oxygen co-treated with Oxygen deficiency] results in increased abundance of Reactive Oxygen Species] (PMID 22295117)
- diphenyliodonium inhibits the reaction [[CD40LG protein binds to CD40LG protein binds to CD40LG protein] promotes the reaction [[Oxygen co-treated with Oxygen deficiency] results in increased abundance of Reactive Oxygen Species]] (PMID 22295117)
- Vorinostat inhibits the reaction [Oxygen deficiency results in increased expression of CD44 protein] (PMID 26305601)
- [FV-429 compound co-treated with Oxygen deficiency co-treated with Paclitaxel] affects the phosphorylation of CDC25C protein (PMID 34648812)
- HIF1A protein affects the reaction [Paclitaxel affects the reaction [Oxygen deficiency results in decreased phosphorylation of CDC25C protein]] (PMID 34648812)
- Paclitaxel affects the reaction [Oxygen deficiency results in decreased phosphorylation of CDC25C protein] (PMID 34648812)
- DICER1 protein inhibits the reaction [Oxygen deficiency results in decreased expression of CDH1 mRNA] (PMID 25351418)
- [dictamnine co-treated with Oxygen deficiency] results in increased expression of CDH1 protein (PMID 30266538)
- HIF1A protein promotes the reaction [Oxygen deficiency results in decreased expression of CDH1 mRNA] (PMID 22340517)
- [Oxygen deficiency co-treated with Oxygen] results in increased expression of CDH1 protein (PMID 34995009)
- PPARG protein inhibits the reaction [[Oxygen deficiency co-treated with Oxygen] results in increased expression of CDH1 protein] (PMID 34995009)
- [dictamnine co-treated with Oxygen deficiency] results in decreased expression of CDH2 protein (PMID 30266538)
- [Glucose deficiency co-treated with Oxygen deficiency] results in decreased expression of and affects the localization of CDH5 protein (PMID 38528077)
- [Glucose deficiency co-treated with Oxygen deficiency] results in increased localization of CDH5 protein (PMID 38528077)
- HIF1A protein affects the reaction [Oxygen deficiency results in increased expression of CDH5 protein] (PMID 31953908)
- N-(oxo-5,6-dihydrophenanthridin-2-yl)-N,N-dimethylacetamide hydrochloride inhibits the reaction [PLAT protein promotes the reaction [[Oxygen deficiency co-treated with Blood Glucose deficiency] results in increased degradation of CDH5 protein]] (PMID 23876515)
- nuciferine inhibits the reaction [[Glucose deficiency co-treated with Oxygen deficiency] results in increased localization of CDH5 protein] (PMID 38528077)
- PLAT protein promotes the reaction [[Oxygen deficiency co-treated with Blood Glucose deficiency] results in increased degradation of CDH5 protein] (PMID 23876515)
- SENP1 protein affects the reaction [Oxygen deficiency results in increased expression of CDH5 protein] (PMID 31953908)
- Wortmannin inhibits the reaction [nuciferine inhibits the reaction [[Glucose deficiency co-treated with Oxygen deficiency] results in increased localization of CDH5 protein]] (PMID 38528077)
- [FV-429 compound co-treated with Oxygen deficiency co-treated with Paclitaxel] affects the phosphorylation of CDK1 protein (PMID 34648812)
- HIF1A protein affects the reaction [Paclitaxel promotes the reaction [Oxygen deficiency results in decreased phosphorylation of CDK1 protein]] (PMID 34648812)
- Paclitaxel promotes the reaction [Oxygen deficiency results in decreased phosphorylation of CDK1 protein] (PMID 34648812)
- [Oxygen co-treated with Ozone co-treated with Cannabidiol] results in decreased expression of CDK2 mRNA (PMID 32992648)
- [Oxygen co-treated with Ozone] results in decreased expression of CDK2 mRNA (PMID 32992648)
- [Oxygen co-treated with Ozone co-treated with Cannabidiol] results in decreased expression of CDK4 mRNA (PMID 32992648)
- [Oxygen co-treated with Ozone] results in decreased expression of CDK4 mRNA (PMID 32992648)
- 4'-O-methylalpinumisoflavone inhibits the reaction [Oxygen deficiency results in increased expression of CDKN1A mRNA] (PMID 19091749)
- [eprenetapopt co-treated with Cisplatin co-treated with Oxygen deficiency] results in increased expression of CDKN1A mRNA (PMID 29690507)
- HIF1A protein affects the reaction [Oxygen deficiency results in increased expression of CDKN1A mRNA] (PMID 19958256)
- HIF1A protein affects the reaction [Oxygen deficiency results in increased expression of CDKN1A protein] (PMID 19958256)
- [Oxygen deficiency co-treated with Cisplatin] results in increased expression of CDKN1A mRNA (PMID 29690507)
- Rotenone inhibits the reaction [Oxygen deficiency results in increased expression of CDKN1A mRNA] (PMID 19091749)
- TP53 protein affects the reaction [[Oxygen deficiency co-treated with Cisplatin] results in increased expression of CDKN1A mRNA] (PMID 29690507)
- Cannabidiol promotes the reaction [[Oxygen co-treated with Ozone] results in increased expression of CDKN2A mRNA] (PMID 32992648)
- [Oxygen co-treated with Ozone] results in increased expression of CDKN2A mRNA (PMID 32992648)
- 3,5-bis(2-fluorobenzylidene)piperidin-4-one inhibits the reaction [Oxygen deficiency results in increased expression of CFLAR mRNA] (PMID 23452621)
- Curcumin inhibits the reaction [Oxygen deficiency results in increased expression of CFLAR mRNA] (PMID 23452621)
- Genistein inhibits the reaction [Oxygen deficiency results in increased expression of CFLAR mRNA] (PMID 23452621)
- Plant Extracts inhibits the reaction [Oxygen deficiency results in increased expression of CFLAR mRNA] (PMID 23452621)
- Resveratrol inhibits the reaction [Oxygen deficiency results in increased expression of CFLAR mRNA] (PMID 23452621)
- CGB3 protein promotes the reaction [Oxygen deficiency results in increased expression of HIF1A mRNA] (PMID 18591213)
- CGB3 protein promotes the reaction [Oxygen deficiency results in increased expression of VEGFA mRNA] (PMID 18591213)
- Oxygen inhibits the reaction [Oxygen deficiency results in increased expression of CKM protein] (PMID 22363556)
- Oxygen deficiency inhibits the reaction [darinaparsin results in increased expression of CLU mRNA] (PMID 22535156)
- TP53 protein mutant form promotes the reaction [Oxygen deficiency results in increased expression of COL13A1 mRNA] (PMID 30381462)
- SB 203580 inhibits the reaction [Oxygen deficiency results in increased expression of COL18A1 mRNA] (PMID 13679210)
- Cytochalasin D inhibits the reaction [Oxygen results in increased expression of COL1A1 mRNA] (PMID 23517783)
- exoenzyme C3, Clostridium botulinum inhibits the reaction [Oxygen results in increased expression of COL1A1 mRNA] (PMID 21439370, 23517783)
- RHOA protein affects the reaction [Oxygen results in increased expression of COL1A1 mRNA] (PMID 23517783)
- Y 27632 inhibits the reaction [Oxygen results in increased expression of COL1A1 mRNA] (PMID 21439370, 23517783)
- Cytochalasin D inhibits the reaction [Oxygen results in increased expression of COL1A2 mRNA] (PMID 23517783)
- exoenzyme C3, Clostridium botulinum inhibits the reaction [Oxygen results in increased expression of COL1A2 mRNA] (PMID 21439370, 23517783)
- Oxygen deficiency promotes the reaction [darinaparsin results in increased expression of COL1A2 mRNA] (PMID 22535156)
- RHOA protein affects the reaction [Oxygen results in increased expression of COL1A2 mRNA] (PMID 23517783)
- Y 27632 inhibits the reaction [Oxygen results in increased expression of COL1A2 mRNA] (PMID 21439370, 23517783)
- cobaltiprotoporphyrin promotes the reaction [IL1B protein inhibits the reaction [Oxygen deficiency results in increased expression of COL2A1 protein]] (PMID 23406266)
- HMOX1 mutant form inhibits the reaction [cobaltiprotoporphyrin promotes the reaction [IL1B protein inhibits the reaction [Oxygen deficiency results in increased expression of COL2A1 protein]]] (PMID 23406266)
- IL1B protein inhibits the reaction [Oxygen deficiency results in increased expression of COL2A1 protein] (PMID 23406266)
- HIF1A protein promotes the reaction [Oxygen deficiency results in increased expression of COL7A1 mRNA] (PMID 30381462)
- SMARCA2 protein promotes the reaction [Oxygen deficiency results in increased expression of COL7A1 mRNA] (PMID 30381462)
- SMARCA4 protein promotes the reaction [Oxygen deficiency results in increased expression of COL7A1 mRNA] (PMID 30381462)
- TP53 protein mutant form promotes the reaction [Oxygen deficiency results in increased expression of COL7A1 mRNA] (PMID 30381462)
- TP53 protein mutant form promotes the reaction [Oxygen deficiency results in increased expression of COL7A1 protein] (PMID 30381462)
- Oxygen deficiency inhibits the reaction [darinaparsin results in increased expression of CPE mRNA] (PMID 22535156)
- CPT1A protein results in increased metabolism of Oxygen (PMID 31040181)
- EPAS1 gene mutant form inhibits the reaction [Oxygen deficiency results in decreased expression of CPT1A mRNA] (PMID 24503013)
- HIF1A gene mutant form inhibits the reaction [Oxygen deficiency results in decreased expression of CPT1A mRNA] (PMID 24503013)
- [Paclitaxel co-treated with FV-429 compound co-treated with Oxygen deficiency] results in increased expression of CPT1A mRNA (PMID 34648812)
- [Oxygen deficiency co-treated with Oxygen] results in decreased expression of CTH protein (PMID 28157488)
- [amurensin G results in decreased activity of SIRT1 protein] inhibits the reaction [Oxygen deficiency results in decreased expression of CTNNB1] (PMID 22245592)
- benzyloxycarbonylleucyl-leucyl-leucine aldehyde affects the reaction [bruceine D affects the reaction [Oxygen deficiency affects the expression of CTNNB1 protein]] (PMID 34900531)
- [betulin co-treated with Oxygen deficiency] results in decreased expression of CTNNB1 protein (PMID 33181113)
- [Betulinic Acid co-treated with Oxygen deficiency] results in decreased expression of CTNNB1 protein (PMID 33181113)
- bruceine D affects the reaction [Oxygen deficiency affects the expression of CTNNB1 protein] (PMID 34900531)
- CTNNB1 protein affects the reaction [Oxygen deficiency results in increased expression of HIF1A protein] (PMID 34900531)
- FV-429 compound inhibits the reaction [Oxygen deficiency results in increased expression of CTNNB1 protein] (PMID 34648812)
- [Oxygen deficiency co-treated with Paclitaxel co-treated with FV-429 compound co-treated with Deferoxamine] affects the localization of CTNNB1 protein (PMID 34648812)
